TCF3 (Homo sapiens): relations recorded in PhosphoSitePlus

TCF3 has its phosphorylation controlled by CDK2 [PMID 11114297, 19690332, 20068231, 21712546, 23186163, 23749302 and 3 more]; CDK4 [PMID 11114297, 19690332, 20068231, 21712546, 23186163, 23749302 and 3 more]; MAP3K10 [PMID 12810726, 18669648, 19276368, 19369195, 19651622, 19690332 and 26 more]; MAPK1 [PMID 12810726, 14592976, 19276368, 19690332, 19801649, 21552520 and 2 more]; PAK5 [PMID 21983960, 25159151, 26212009].